# glucose-1-phosphatase
EC 3.1.3.10
Class: Hydrolases > Acting on ester bonds > Phosphoric-monoester hydrolases
Systematic name: alpha-D-glucose-1-phosphate phosphohydrolase

Reaction
* alpha-D-glucose 1-phosphate + H2O = D-glucose + phosphate

Reactions in KEGG
* D-Glucose 1-phosphate + H2O <=> D-Glucose + Orthophosphate (R00304)
* D-Glucose 1-phosphate + H2O <=> alpha-D-Glucose + Orthophosphate (R00947)

Substrates
* alpha-D-glucose 1-phosphate; H2O

Products
* D-glucose; phosphate

Pathways
* Glycolysis / Gluconeogenesis (map00010)
* Microbial metabolism in diverse environments (map01120)

Comment
* Also acts, more slowly, on D-galactose 1-phosphate.

Orthologs
* glucose-1-phosphatase (yihX, K20866): E. coli yihX
* glucose-1-phosphatase (agp, K01085): E. coli agp

History
* EC 3.1.3.10 created 1961

References
* FAULKNER P. A hexose-1-phosphatase in silkworm blood. Biochem J 60:590-6 (1955) PMID:13249953
* TURNER DH and TURNER JF. The hydrolysis of glucose monophosphates by a phosphatase preparation from pea seeds. Biochem J 74:486-91 (1960) PMID:13839934
